Timm23 (MGI:MGI:1858317)
Organism: Mus musculus
Type: Gene Ontology causal activity model

Other statements:
- Timm23 (located in migrasome) [direct assay: PMID 34048705]
- Timm23 (located in mitochondrial inner membrane) [high throughput direct assay: PMID 12865426]
- Timm23 (located in mitochondrial intermembrane space) [sequence orthology: PMID 15044455]
- Timm23 (located in mitochondrion (part of brain)) [high throughput direct assay: PMID 14651853]
- Timm23 (located in mitochondrion (part of liver)) [high throughput direct assay: PMID 14651853]
- Timm23 (located in mitochondrion (part of metanephros)) [high throughput direct assay: PMID 14651853]
- Timm23 (located in mitochondrion) [direct assay: PMID 34048705]
- Timm23 (located in mitochondrion) [high throughput direct assay: PMID 18614015]